Organism: Escherichia coli K-12 MG1655
EC: 1.1.1.350
Location: Cytoplasm (Probable)
General function: Involved in oxidoreductase activity
Specific function: Involved in the anaerobic utilization of allantoin

## Pathways
allantoin degradation (anaerobic) (PW002050)

## Reactions
NAD(P)+ + (S)-Ureidoglycolic acid => NAD(P)H + Oxalureate + Hydrogen ion
(S)-Ureidoglycolic acid + NAD(P)(+) => Oxalureate + NAD(P)H

## Metabolites
(S)-Ureidoglycolic acid; Hydrogen ion; NAD; NADH; NADP; NADPH; Oxalureate

## Gene Ontology
Function: catalytic activity; oxidoreductase activity
Process: metabolic process; oxidation reduction

## References
PMID 9278503, PMID 10601204, PMID 16738553

Protein: Ureidoglycolate dehydrogenase (allD, b0517, UniProt P77555)